Cytochromes-C (cpd29192) in ModelSEED biochemistry

Formed in:
- O2 + 4 Cytochromes-C-Reduced <=> 4 Cytochromes-C (rxn30638)
- Sulfate + 2 Cytochromes-C-Reduced <=> Sulfite + 2 Cytochromes-C (rxn31078)
Consumed in:
- H2O + NO + Cytochromes-C <=> 2 H+ + Nitrite + Cytochromes-C-Reduced (rxn28032, EC 1.7.2.1)
- D-Lactate + 2 Cytochromes-C <=> Pyruvate + 2 Cytochromes-C-Reduced (rxn30647)
- L-Galactono-1,4-lactone + 2 Cytochromes-C <=> L-Ascorbate + 2 Cytochromes-C-Reduced (rxn30675)